Pathway: Alkaloid biosynthesis
Organism: Carapichea ipecacuanha (Ipecac) (Callicocca ipecacuanha)

Class: Alkaloid biosynthesis

Member: Ipecoside beta-D-glucosidase IpeGLU1, gene GLU1, UniProt B6ZKM3, EC 3.2.1.220, 3.2.1.105
  deacetylipecoside + H2O => deacetylipecoside aglycone + D-glucose [RHEA:78763] PMID:18927081
  deacetylisoipecoside + H2O => deacetylisoipecoside aglycone + D-glucose [RHEA:78887] PMID:18927081
  6-O-methyldeacetylipecoside + H2O => 6-O-methyldeacetylipecoside aglycone + D-glucose [RHEA:78883] PMID:18927081
  6-O-methyldeacetylisoipecoside + H2O => 6-O-methyldeacetylisoipecoside aglycone + D-glucose [RHEA:78891] PMID:18927081
  ipecoside + H2O => ipecoside aglycone + D-glucose [RHEA:78743] PMID:18927081
  3alpha(S)-strictosidine + H2O => strictosidine aglycone + D-glucose [RHEA:12917] PMID:18927081
  Regulation: Inhibited by Cu(2+), Fe(2+) and Zn(2+).
  Location: Cytoplasm, cytosol
  Evidence for the pathway: experimental (PMID:18927081)
Member: Ipecac alkaloid beta-glucosidase 2, gene GLU2, UniProt B6ZKM4, EC 3.2.1.-
  deacetylipecoside + H2O => deacetylipecoside aglycone + D-glucose [RHEA:78763] PMID:18927081
  deacetylisoipecoside + H2O => deacetylisoipecoside aglycone + D-glucose [RHEA:78887] PMID:18927081
  Location: Cytoplasm, cytosol
  Function: Beta-glucosidase catalyzing deglucosylation on N-deacetylisoipecoside and N-deacetylipecoside.
  Evidence for the pathway: experimental (PMID:18927081)
Member: Ipecac alkaloid beta-glucosidase 3, gene GLU3, UniProt B6ZKM5, EC 3.2.1.-
  deacetylipecoside + H2O => deacetylipecoside aglycone + D-glucose [RHEA:78763] PMID:18927081
  deacetylisoipecoside + H2O => deacetylisoipecoside aglycone + D-glucose [RHEA:78887] PMID:18927081
  Location: Cytoplasm, cytosol
  Evidence for the pathway: experimental (PMID:18927081)
Member: Ipecac alkaloid beta-glucosidase 9, gene GLU9, UniProt B6ZKN1, EC 3.2.1.-
  deacetylipecoside + H2O => deacetylipecoside aglycone + D-glucose [RHEA:78763] PMID:18927081
  deacetylisoipecoside + H2O => deacetylisoipecoside aglycone + D-glucose [RHEA:78887] PMID:18927081
  Location: Cytoplasm, cytosol
  Evidence for the pathway: experimental (PMID:18927081)
Member: Cephaeline 6'-O-methyltransferase CiOMT, gene OMT, UniProt E7FL15, EC 2.1.1.396, 2.1.1.395
  7'-O-demethylcephaeline + S-adenosyl-L-methionine => cephaeline + S-adenosyl-L-homocysteine + H(+) [RHEA:80555] PMID:21228475
  cephaeline + S-adenosyl-L-methionine => emetine + S-adenosyl-L-homocysteine + H(+) [RHEA:80659] PMID:21228475
  Regulation: Inhibited by Co(2+), Ni(2+), Zn(2+) and Mn(2+) ions.
  Location: Cytoplasm, cytosol
  Function: O-methyltransferase involved in the biosynthesis of ipecac and benzylisoquinoline monoterpenoid-isoquinoline alkaloids natural products, starting by the condensation of dopamine and secologanin, and including emetine and cephaeline, drugs used both as anti-protozoal (e.g. treatment of ameobiasis) and as emetic agents (PubMed:21228475). Catalyzes successively the 7'-O-methylation of 7'-O-demethylcephaeline to produce cephaeline, and its 6'-O-methylation to produce emetine (PubMed:21228475).
  Evidence for the pathway: experimental (PMID:21228475)
Member: Cephaeline 6'-O-methyltransferase IpeOMT1, gene OMT1, UniProt D3KY98, EC 2.1.1.396, 2.1.1.128, 2.1.1.-
  cephaeline + S-adenosyl-L-methionine => emetine + S-adenosyl-L-homocysteine + H(+) [RHEA:80659] PMID:20061395
  deacetylisoipecoside + S-adenosyl-L-methionine => 6-O-methyldeacetylisoipecoside + S-adenosyl-L-homocysteine + H(+) [RHEA:80663] PMID:20061395
  7-O-methyldeacetylisoipecoside + S-adenosyl-L-methionine => 6,7-O,O-dimethyldeacetylisoipecoside + S-adenosyl-L-homocysteine + H(+) [RHEA:80667] PMID:20061395
  norcoclaurine + S-adenosyl-L-methionine => coclaurine + S-adenosyl-L-homocysteine + H(+) [RHEA:19941] PMID:20061395
  (S)-norprotosinomenine + S-adenosyl-L-methionine => (S)-6-O-methylnorprotosinomenine + S-adenosyl-L-homocysteine + H(+) [RHEA:80695] PMID:20061395
  (R)-norprotosinomenine + S-adenosyl-L-methionine => (R)-6-O-methylnorprotosinomenine + S-adenosyl-L-homocysteine + H(+) [RHEA:80699] PMID:20061395
  Location: Cytoplasm, cytosol
  Function: O-methyltransferase involved in the biosynthesis of ipecac and benzylisoquinoline monoterpenoid-isoquinoline alkaloids natural products, starting by the condensation of dopamine and secologanin, and including emetine and cephaeline, drugs used both as anti-protozoal (e.g. treatment of ameobiasis) and as emetic agents (PubMed:20061395). Mediates cephaeline 6'-O-methylation to produce emetine (PubMed:20061395). Catalyzes the 6-O-methylation of N-deacetylisoipecoside, 7-O-methyl-N-deacetylisoipecoside, isococlaurine, norcoclaurine, (S)-norprotosinomenine and (R)-norprotosinomenine, and, with a lower efficiency, of 4'-O-methyllaudanosoline, isoorientaline and protosinomenine (PubMed:20061395). Supports also the 4'-O-methylation of nororientaline (PubMed:20061395).
  Evidence for the pathway: experimental (PMID:20061395)
Member: 7'-O-demethylcephaeline 7'-O-methyltransferase IpeOMT2, gene OMT2, UniProt D3KY99, EC 2.1.1.395, 2.1.1.128, 2.1.1.-
  7'-O-demethylcephaeline + S-adenosyl-L-methionine => cephaeline + S-adenosyl-L-homocysteine + H(+) [RHEA:80555] PMID:20061395
  deacetylisoipecoside + S-adenosyl-L-methionine => 6-O-methyldeacetylisoipecoside + S-adenosyl-L-homocysteine + H(+) [RHEA:80663] PMID:20061395
  deacetylisoipecoside + S-adenosyl-L-methionine => 7-O-methyldeacetylisoipecoside + S-adenosyl-L-homocysteine + H(+) [RHEA:83651] PMID:20061395
  norcoclaurine + S-adenosyl-L-methionine => coclaurine + S-adenosyl-L-homocysteine + H(+) [RHEA:19941] PMID:20061395
  oripavine + S-adenosyl-L-methionine => thebaine + S-adenosyl-L-homocysteine + H(+) [RHEA:80655] PMID:20061395
  Location: Cytoplasm, cytosol
  Function: O-methyltransferase involved in the biosynthesis of ipecac and benzylisoquinoline monoterpenoid-isoquinoline alkaloids natural products, starting by the condensation of dopamine and secologanin, and including emetine and cephaeline, drugs used both as anti-protozoal (e.g. treatment of ameobiasis) and as emetic agents (PubMed:20061395). Mediates the 7'-O-methylation of 7'-O-demethylcephaeline to produce cephaeline (PubMed:20061395). Catalyzes both 6- and 7-O-methylation of N-deacetylisoipecoside and of N-deacetylipecoside leading to the formation of 6-O-methyl-N-deacetylisoipecoside, 7-O-methyl-N-deacetylisoipecoside, 6-O-methyl-N-deacetylipecoside, 7-O-methyl-N-deacetylipecoside, respectively (PubMed:20061395). Supports also, with less efficiency, the 3-O-methylation of oripavine, the 6-O-methylation of isococlaurine, norcoclaurine and isoorientaline, and the 2-O-methylation of demethylalangiside and redipecamine (PubMed:20061395).
  Evidence for the pathway: experimental (PMID:20061395)
Member: 3-O-methylredipecamine 2-O-methyltransferase IpeOMT3, gene OMT3, UniProt D3KYA0, EC 2.1.1.-
  (S)-reticuline + S-adenosyl-L-methionine => (S)-laudanine + S-adenosyl-L-homocysteine + H(+) [RHEA:10444] PMID:20061395
  Location: Cytoplasm, cytosol
  Evidence for the pathway: experimental (PMID:20061395)
